EC 1.4.1.14: glutamate synthase (NADH) (BRENDA) (part 1 of 3)
Reaction: 2 L-glutamate + NAD+ = L-glutamine + 2-oxoglutarate + NADH + H+
Class: Oxidoreductases > Acting on the CH-NH2 group of donors > With NAD+ or NADP+ as acceptor
Synonyms: gltA, GltA2, gltB, glutamate (reduced nicotinamide adenine dinucleotide) synthase, glutamate synthase, glutamate synthase (NADH), glutamate synthase (NADH-dependent), glutamate synthetase, glutamine 2-oxoglutarate aminotransferase, GOGAT, GOGAT1, GOGAT2, L-glutamate synthase (NADH), L-glutamate synthetase, NADH glutamate synthase, NADH-dependent glutamate synthase, NADH-dependent glutamine-2-oxoglutarate aminotransferase, NADH-GltS, NADH-glutamate synthase, NADH-GOGAT, NADH-GOGAT I, NADH-GOGAT II, NADH-GOGAT1, NADH-GOGAT2, NADH: GOGAT, Os01g0681900, Os05g0555600, synthase, glutamate (reduced nicotinamide adenine dinucleotide)
BRENDA pathways: alanine metabolism; glutamate and glutamine metabolism
KEGG pathways: Alanine, aspartate and glutamate metabolism; Biosynthesis of secondary metabolites; Microbial metabolism in diverse environments; Nitrogen metabolism; Taurine and hypotaurine metabolism
MetaCyc pathways: 4-aminobutanoate degradation V; GABA shunt I; L-alanine degradation II (to D-lactate); L-asparagine biosynthesis III (tRNA-dependent); L-citrulline biosynthesis; L-glutamate biosynthesis I; L-glutamate biosynthesis II; L-glutamate biosynthesis IV; L-glutamate degradation I; L-glutamate degradation V (via hydroxyglutarate); L-glutamate degradation X; L-glutamate degradation XI (reductive Stickland reaction); L-glutamine degradation I; L-ornithine biosynthesis II; ammonia assimilation cycle I; ammonia assimilation cycle III; ethene biosynthesis IV (engineered); glutaminyl-tRNAgln biosynthesis via transamidation; methylaspartate cycle

Protein in Lupinus angustifolius: studied in [Boland 1977, Boland 1981a, Boland 1981b, Boland 1979]
Reaction and mechanism in Lupinus angustifolius: 2 L-glutamate + NAD+ = L-glutamine + 2-oxoglutarate + NADH + H+ (kinetic mechanism) [Boland 1979]
Natural substrates and products in Lupinus angustifolius: L-glutamine + 2-oxoglutarate + NADH => glutamate + NAD+ (role in overall ammonia assimilation system, involved in nitrogen metabolism) [Boland 1977]; L-glutamine + 2-oxoglutarate + NADH -> glutamate + NAD+ (ammonia assimilation from fixed nitrogen, de novo synthesis of glutamate) [Boland 1981a]; L-glutamine + 2-oxoglutarate + NADH -> glutamate + NAD+ (key enzyme in pathway of assimilation of symbiotically fixed N2 into amino acids) [Boland 1981b]
Substrates and products in Lupinus angustifolius: L-glutamine + 2-oxoglutarate + NADH => L-glutamate + NAD+ (absolute substrate specificity) [Boland 1977]; L-glutamine + 2-oxoglutarate + NADH => L-glutamate + NAD+ (2-oxoglutarate may bind first and then L-glutamine, binding steps of NADH and 2-oxoglutarate are independent and random in order, or the mechanism may be ping-pong) [Boland 1977]; no activity with L-asparagine, ammonium sulfate, 2-oxobutyrate, oxaloacetate [Boland 1977]; L-glutamine + 2-oxoglutarate + NADH -> L-glutamate + NAD+ (absolute specificity for 2-oxoglutarate) [Boland 1981a]; L-glutamine + 2-oxoglutarate + NADH -> L-glutamate + NAD+ (NADH binds first before enzyme is capable to bind other substrates) [Boland 1981b]; L-glutamine + 2-oxoglutarate + reduced form of 3-acetylpyridine adenine dinucleotide -> L-glutamine + oxidized form of 3-acetylpyridine adenine dinucleotide (reduced form of 3-acetylpyridine adenine dinucleotide is an alternative reductant to NADH, binds as tightly as NADH, enzyme catalyzes NADH-dependent reduction of AcPdAD+ by a substituted-enzyme ping-pong mechanism) [Boland 1981b]; L-glutamine + 2-oxoglutarate + NADH -> L-glutamate + NAD+ (1 mol 2-oxoglutarate and 1 mol glutamine are consumed per mol NADH oxidized) [Boland 1979]; L-glutamine + 2-oxoglutarate + NADH -> L-glutamate + NAD+ (mechanism involves compulsory, very tightly binding of NADH as first substrate, followed by random-order binding of glutamine and 2-oxoglutarate, NADH triggers a conformational change, which then exposes the binding sites of the other substrates) [Boland 1979]; sodium dithionite is no alternative reductant [Boland 1979]
Cofactors in Lupinus angustifolius: FMN (two flavin prosthetic groups per enzyme molecule, probably FMN) [Boland 1977]; NADH (NADH-dependent enzyme, very tight binding of NADH) [Boland 1977]; NADH [Boland 1981a, Boland 1981b, Boland 1979]; 3-acetylpyridine adenine dinucleotide (reduced form is an alternative reductant, binds as tightly as NADH) [Boland 1981b]; flavin (flavoprotein) [Boland 1979]
Activators (+) in Lupinus angustifolius: 2-mercaptoethanol (1%, presence of a reducing agent is essential for enzyme activity) [Boland 1977]; dithiothreitol (0.5 mg per ml, presence of a reducing agent is essential for enzyme activity) [Boland 1977]
Inhibitors (-) in Lupinus angustifolius: asparagine (weak inhibition, competitive with 2-oxoglutarate) [Boland 1977]; aspartate (weak inhibition, competitive with 2-oxoglutarate) [Boland 1977, Boland 1981a]; L-glutamate (competitive with 2-oxoglutarate) [Boland 1977, Boland 1981a]; NAD+ (competitive with NADH) [Boland 1977, Boland 1979]; oxaloacetate (weak inhibition, competitive with 2-oxoglutarate) [Boland 1977, Boland 1981a]; 2-hydroxyglutarate (D- and L-isomer, most potent competitive inhibitor) [Boland 1981a]; 2-oxoglutarate [Boland 1981a]; D-2-hydroxyglutarate [Boland 1981a]; D-glutamate (competitive inhibitor) [Boland 1981a]; Glutarate (most potent competitive inhibitor) [Boland 1981a]; L-2-hydroxyglutarate [Boland 1981a]; 3-acetylpyridine adenine dinucleotide (competitive inhibitor with respect to NADH) [Boland 1981b]; NADH (substrate inhibition at high concentrations) [Boland 1981b]; L-glutamate (competitive with 2-oxoglutarate; glutamate binds 1.7times more tightly in the presence of NAD+) [Boland 1979]
Ki in Lupinus angustifolius: 0.12 mM for NAD+ [Boland 1977]; 0.7 mM for L-glutamate [Boland 1977]; 2.7 mM for L-aspartate [Boland 1977, Boland 1981a]; 5 mM for oxaloacetate [Boland 1977, Boland 1981a]; 14 mM for L-asparagine [Boland 1977]; 0.25 mM for L-2-hydroxyglutarate [Boland 1981a]; 0.28 mM for D-2-hydroxyglutarate [Boland 1981a]; 0.35 mM for Glutarate [Boland 1981a]; 0.6 mM for L-glutamate [Boland 1981a]; 0.6 mM for D-glutamate [Boland 1981a]; 0.001 mM for 3-acetylpyridine adenine dinucleotide [Boland 1981b]; 0.01 mM for NADH [Boland 1981b]; 1.1 mM for glutamate [Boland 1979]
KM in Lupinus angustifolius: 0.0013 mM for NADH [Boland 1977, Boland 1981b]; 0.039 mM for 2-oxoglutarate [Boland 1977]; 0.4 mM for L-glutamine [Boland 1977]; 0.024 mM for 2-oxoglutarate [Boland 1981a, Boland 1981b]; 0.0014 mM for NADH (NADH-dependent reduction of oxidized form of 3-acetylpyridine adenine dinucleotide) [Boland 1981b]; 0.003 mM for 3-acetylpyridine adenine dinucleotide (reduced form) [Boland 1981b]; 0.006 mM for 2-oxoglutarate (with reduced form of 3-acetylpyridine adenine dinucleotide as reductant) [Boland 1981b]; 0.014 mM for 3-acetylpyridine adenine dinucleotide (NADH-dependent reduction of oxidized form of 3-acetylpyridine adenine dinucleotide) [Boland 1981b]; 0.125 mM for L-glutamine (with reduced form of 3-acetylpyridine adenine dinucleotide as reductant) [Boland 1981b]; 0.5 mM for L-glutamine [Boland 1981b, Boland 1979]; 0.00124 mM for NADH [Boland 1979]; 0.0238 mM for 2-oxoglutarate [Boland 1979]
kcat in Lupinus angustifolius: 70 s-1 for L-glutamine (independent of pH 6.5-9.5) [Boland 1977]; 18 s-1 for 3-acetylpyridine adenine dinucleotide (reduced form as reductant, glutamate synthase reaction) [Boland 1981b]; 51 s-1 for 3-acetylpyridine adenine dinucleotide (NADH-dependent reduction of oxidized form of 3-acetylpyridine adenine dinucleotide) [Boland 1981b]; 70 s-1 for NADH [Boland 1981b]
Specific activity in Lupinus angustifolius: 18 µmol/min/mg [Boland 1977]
Localisation in Lupinus angustifolius: cytoplasm [Boland 1977]; cytosol [Boland 1981b]
Source tissue in Lupinus angustifolius: root nodule [Boland 1977, Boland 1981a, Boland 1981b, Boland 1979]
Subunits in Lupinus angustifolius: monomer (1 * 235000, SDS-PAGE) [Boland 1977]
Molecular weight in Lupinus angustifolius: 235000 Da (ultracentrifugation) [Boland 1977]
pH optimum in Lupinus angustifolius: 8.5 [Boland 1977]
Temperature optimum in Lupinus angustifolius: 25 °C (assay at) [Boland 1977, Boland 1981b, Boland 1979]
Stability in Lupinus angustifolius: phenylmethylsulphonyl fluoride is used as precaution against proteolysis [Boland 1977]
Storage in Lupinus angustifolius: phosphate buffer, per week, 20% loss of activity [Boland 1977]; Tris buffer, overnight dialysis, total loss of activity [Boland 1977]
Purification in Lupinus angustifolius: 500fold purification [Boland 1977]

Protein in Saccharomyces cerevisiae: studied in [Meister 1985, Masters 1982, Roon 1974, Vanoni 1999]
Natural substrates and products in Saccharomyces cerevisiae: L-glutamine + 2-oxoglutarate + NADH => glutamate + NAD+ (glutamate biosynthesis) [Roon 1974]
Substrates and products in Saccharomyces cerevisiae: L-glutamine + 2-oxoglutarate + NADH -> L-glutamate + NAD+ (low activity when NH3 is substituted for glutamine, NH4Cl: 2.7% of the activity with L-glutamine) [Meister 1985, Masters 1982]; L-glutamine + 2-oxoglutarate + NADH -> L-glutamate + NAD+ (specific for NADH) [Meister 1985, Masters 1982]; no activity with 2-oxovalerate, 2-oxopimelate, 2-oxoadipate, oxaloacetate, D-glutamine, L- or D-asparagine, L- or D-homoglutamine, alpha-methyl-L-glutamine, DL-beta-glutamine, L-isoglutamine, glutaramide or glutaramate [Meister 1985, Masters 1982]; L-glutamine + 2-oxoglutarate + NADH => L-glutamate + NAD+ (highly specific for its substrates) [Roon 1974]; L-glutamine + 2-oxoglutarate + NADH => L-glutamate + NAD+ (specific for NADH) [Roon 1974]; no activity with L-asparagine, D-glutamine, pyruvate, oxaloacetate or NADPH [Roon 1974]; L-glutamine + 2-oxoglutarate + NADH -> L-glutamate + NAD+ [Vanoni 1999]
Cofactors in Saccharomyces cerevisiae: no activity with NADPH [Meister 1985, Masters 1982, Roon 1974]; NADH (specific for NADH as reductant) [Meister 1985, Masters 1982, Roon 1974]; flavin (iron-sulfur flavoprotein) [Vanoni 1999]; NADH [Vanoni 1999]
Metals and ions in Saccharomyces cerevisiae: 3Fe-4S-center (iron-sulfur flavoprotein) [Vanoni 1999]
Inhibitors (-) in Saccharomyces cerevisiae: (2S)-2-amino-4-(S-methylsulfonimidoyl)butanoic acid [Meister 1985]; D-glutamine [Meister 1985]; DL-ethionine sulfone [Meister 1985]; DL-homocysteic acid [Meister 1985, Masters 1982]; L-Albizziin [Meister 1985]; L-homocysteine sulfonamide (very potent transition state inhibitor, competitive to L-glutamine) [Meister 1985, Masters 1982]; L-methionine sulfone (markedly inhibits) [Meister 1985]; L-methionine-SR-sulfoxide [Meister 1985]; (2S)-2-amino-4-(S-methylsulfonimidoyl)butanoic acid (potent irreversible inhibitor) [Masters 1982]; 6-diazo-5-oxo-L-norleucine (0.1 mM, 30 min, 0°C, pH 7.6, irreversible inhibition) [Masters 1982]; D-glutamine (slight inhibition) [Masters 1982]; DL-ethionine sulfone (potent competitive inhibitor) [Masters 1982]; L-2-Amino-4-oxo-5-chloropentanoate (1 mM, 30 min, 0°C, pH 7.6, irreversible inhibition) [Masters 1982]; L-Albizziin (less inhibitory than L-homocysteine sulfonamide, methionine sulfone and ethionine sulfone) [Masters 1982]; L-methionine sulfone (very potent competitive inhibitor) [Masters 1982]; L-methionine-SR-sulfoxide (slight inhibition) [Masters 1982]; O-diazoacetyl-L-serine (1 mM, 30 min, 0°C, pH 7.6, irreversible inhibition) [Masters 1982]; not inhibited by the 20 common amino acids at a concentration of 20 mM [Roon 1974]
Ki in Saccharomyces cerevisiae: 0.0036 mM for L-homocysteine sulfonamide [Masters 1982]; 0.005 mM for L-methionine sulfone [Masters 1982]; 0.015 mM for DL-ethionine sulfone [Masters 1982]; 0.1 mM for L-Albizziin [Masters 1982]; 0.146 mM for (2S)-2-amino-4-(S-methylsulfonimidoyl)butanoic acid [Masters 1982]; 0.178 mM for DL-homocysteic acid [Masters 1982]; 0.3 mM for D-glutamine [Masters 1982]; 0.3 mM for L-methionine-SR-sulfoxide [Masters 1982]
KM in Saccharomyces cerevisiae: 0.007 mM for NADH [Meister 1985, Masters 1982]; 0.04 mM for 2-oxoglutarate [Meister 1985, Masters 1982]; 0.28 mM for L-glutamine [Meister 1985, Masters 1982]; 0.0026 mM for NADH [Roon 1974]; 0.14 mM for 2-oxoglutarate [Roon 1974]; 1 mM for L-glutamine [Roon 1974]
Specific activity in Saccharomyces cerevisiae: 41.7 µmol/min/mg [Meister 1985]
Post-translational modification in Saccharomyces cerevisiae: proteolytic modification (enzyme is synthesized as proprotein with a N-terminal propeptide region) [Vanoni 1999]
Subunits in Saccharomyces cerevisiae: dimer (1 * 169000 + 1 * 61000, SDS-PAGE in presence of 1% 2-mercaptoethanol) [Meister 1985, Masters 1982]
Molecular weight in Saccharomyces cerevisiae: 61000 Da (1 * 169000 + 1 * 61000, SDS-PAGE in presence of 1% 2-mercaptoethanol) [Meister 1985, Masters 1982]; 169000 Da (1 * 169000 + 1 * 61000, SDS-PAGE in presence of 1% 2-mercaptoethanol) [Meister 1985, Masters 1982]; 265000 Da (gel filtration) [Meister 1985]; 265000 Da [Masters 1982]
pH optimum in Saccharomyces cerevisiae: 7-7.5 (glutamine-dependent NADH oxidase activity) [Meister 1985, Masters 1982]; 9 (ammonia-dependent NADH oxidase activity, rate steadily increases from pH 6 to 9) [Meister 1985, Masters 1982]; 7.1-7.7 [Roon 1974]
pH range in Saccharomyces cerevisiae: 6-9 (at pH 6 and 9 about 50% of activity maximum) [Roon 1974]
Stability in Saccharomyces cerevisiae: 2-mercaptoethanol stabilizes [Meister 1985, Roon 1974]; 25% glycerol stabilizes [Roon 1974]; EDTA stabilizes [Roon 1974]
Storage in Saccharomyces cerevisiae: 25°C, 4°C or -20°C, relatively unstable [Roon 1974]
Cloning in Saccharomyces cerevisiae: gene encoding NADH-GltS is cloned, N-terminal three quarters of the gene product is similar to the bacterial alpha subunit from NADPH-GltS [Vanoni 1999]
Purification in Saccharomyces cerevisiae: 7500fold purification [Masters 1982]; 20fold partial purification [Roon 1974]

Protein in Oryza sativa: studied in [Hayakawa 1992, Ishiyama 1998, Hayakawa 1999, Obara 2001, Chichkova 2001, Ishiyama 2003, Abiko 2005, Yamaya 2014]
Natural substrates and products in Oryza sativa: L-glutamine + 2-oxoglutarate + NADH -> glutamate + NAD+ (role in synthesis of glutamate for growth and development in higher plants) [Hayakawa 1992]; L-glutamine + 2-oxoglutarate + NADH; comment, then products: ammonia assimilation glutamate + NAD+ one of the two synthezised glutamate molecules can be cycled back as substrate for glutamine synthetase reaction and the other can be used for many synthetic reactions [Ishiyama 1998]; L-glutamine + 2-oxoglutarate + NADH; comment, then products: important role in the generation of glutamate for the assimilation of ammonium ions via the glutamine synthetase reaction in the epidermis and exodermis of the root surface, role in the re-utilization of glutamine transported from phloem and xylem in young leaves and grains at the early stage of ripening of rice plants glutamate + NAD+ one of the two synthezised glutamate molecules can be cycled back as substrate for glutamine synthetase reaction and the other can be used for many synthetic reactions [Ishiyama 1998]; L-glutamine + 2-oxoglutarate + NADH => glutamate + NAD+ (assimilation of exogeneously supplied NH4+ is primarily via the cytosolic glutamine synthetase/plastidial NADH-GOGAT cycle in specific regions of the epidermis and exodermis in roots; product: one of the two synthezised glutamate molecules can be cycled back as substrate for glutamine synthetase reaction and the other can be used for many synthetic reactions) [Hayakawa 1999]; L-glutamine + 2-oxoglutarate + NADH => glutamate + NAD+ (important role in the generation of glutamate for the assimilation of ammonium ions via the glutamine synthetase reaction in the epidermis and exodermis of the root surface, role in the re-utilization of glutamine transported from phloem and xylem in young leaves and grains at the early stage of ripening of rice plants; product: one of the two synthezised glutamate molecules can be cycled back as substrate for glutamine synthetase reaction and the other can be used for many synthetic reactions) [Hayakawa 1999]; L-glutamine + 2-oxoglutarate + NADH -> glutamate + NAD+ (glutamate biosynthesis) [Obara 2001]; L-glutamine + 2-oxoglutarate + NADH -> glutamate + NAD+ (enzyme in developing organs, such as unexpanded non-green leaves and developing grains, could be involved in the utilization of remobilized nitrogen) [Obara 2001]; L-glutamine + 2-oxoglutarate + NADH -> glutamate + NAD+ [Chichkova 2001]; L-glutamine + 2-oxoglutarate + NADH + H+ -> L-glutamate + NAD+ [Yamaya 2014]
Substrates and products in Oryza sativa: L-glutamine + 2-oxoglutarate + NADH => L-glutamate + NAD+ (highly specific for its substrates) [Hayakawa 1992]; L-glutamine + 2-oxoglutarate + NADH => L-glutamate + NAD+ (specific for NADH) [Hayakawa 1992]; no activity with L-asparagine, NH4Cl or NADPH [Hayakawa 1992]; L-glutamine + 2-oxoglutarate + NADH => L-glutamate + NAD+ [Ishiyama 1998]; L-glutamine + 2-oxoglutarate + NADH ammonia assimilation; products: glutamate + NAD+ one of the two synthezised glutamate molecules can be cycled back as substrate for glutamine synthetase reaction and the other can be used for many synthetic reactions [Ishiyama 1998]; L-glutamine + 2-oxoglutarate + NADH important role in the generation of glutamate for the assimilation of ammonium ions via the glutamine synthetase reaction in the epidermis and exodermis of the root surface, role in the re-utilization of glutamine transported from phloem and xylem in young leaves and grains at the early stage of ripening of rice plants; products: glutamate + NAD+ one of the two synthezised glutamate molecules can be cycled back as substrate for glutamine synthetase reaction and the other can be used for many synthetic reactions [Ishiyama 1998]; L-glutamine + 2-oxoglutarate + NADH -> L-glutamate + NAD+ [Hayakawa 1999, Obara 2001, Chichkova 2001]
Cofactors in Oryza sativa: flavin (flavoprotein) [Hayakawa 1992]; no activity with NADPH [Hayakawa 1992]; NADH (specific for NADH as reductant) [Hayakawa 1992]; NADH [Ishiyama 1998, Hayakawa 1999, Obara 2001, Chichkova 2001, Yamaya 2014]; NADH (required) [Ishiyama 2003]
Activators (+) in Oryza sativa: supply of NH4+ at low concentrations increases the expression of the enzyme: supply with 1 mM NH4+ for 24 h increases the enzyme content in the epidermis and exodermis of the root surface [Ishiyama 1998, Hayakawa 1999]; NH4+ transiently induces accumulation of enzyme mRNA in roots of rice seedlings, maximally 3-6 h after supply [Ishiyama 2003]; NaNO3 (transcripts for NADH-GOGAT transiently accumulate when 1 mM is applied) [Abiko 2005]; NH4Cl (NADH-GOGAT gene expression is transiently induced within a few hours of supplying either 1 or 25 mM to the medium, leading to a marked accumulation of NADH-GOGAT mRNA) [Abiko 2005]; NH4NO3 (transcripts for NADH-GOGAT transiently accumulate when 0.5 mM is applied) [Abiko 2005]
Inhibitors (-) in Oryza sativa: azaserine (completely inhibited by 4 mM) [Hayakawa 1992]
KM in Oryza sativa: 0.003 mM for NADH [Hayakawa 1992]; 0.076 mM for 2-oxoglutarate [Hayakawa 1992]; 0.811 mM for L-glutamine [Hayakawa 1992]
kcat in Oryza sativa: 32 s-1 for L-glutamine [Hayakawa 1992]
Specific activity in Oryza sativa: 9.8 µmol/min/mg [Hayakawa 1992]
Function in Oryza sativa: physiological function (isoform NADH-GOGAT1 is important in the primary assimilation of NH4+ taken up by rice roots, while isoform NADH-GOGAT2 is important in remobilization of nitrogen during natural senescence) [Yamaya 2014]
Localisation in Oryza sativa: plastid (exclusively plastidial location, various forms of plastids in cells of epidermis and exodermis, in the cortex parenchyma and vascular parenchyma of root tips, epidermis and exodermis cells contain more plastids and much higher enzyme concentration than other root cells) [Hayakawa 1999]
Source tissue in Oryza sativa: cell culture [Hayakawa 1992]; root roots of seedlings: root tips and area where the secondary roots are actively developing, enzyme in the central cylinder, apical meristem and the primordia of secondary roots of seedlings grown for 26 d in water, supply with 1 mM ammonium ions for 24 h increases the enzyme content in the epidermis and exodermis of the root surface [Ishiyama 1998]; root tip (shorter than 10 mm, supply with 1 mM ammonium ions for 24 h increases the enzyme content in the epidermis and exodermis cells of the root surface) [Hayakawa 1999]; leaf (developing leaf blade) [Obara 2001]; leaf [Chichkova 2001, Yamaya 2014]; root [Chichkova 2001, Ishiyama 2003, Abiko 2005, Yamaya 2014]; epidermis [Ishiyama 2003, Abiko 2005]; exodermis [Ishiyama 2003, Abiko 2005]; enzyme is translated in sclerenchyma cells and transported to the root surface through epidermal and exodermal cells [Ishiyama 2003]; sclerenchyma [Ishiyama 2003]; seedling [Ishiyama 2003, Abiko 2005]; vascular tissue [Yamaya 2014]
Post-translational modification in Oryza sativa: proteolytic modification (translational gene product has a 99 amino acid presequence at the N-terminal region) [Hayakawa 1999]; proteolytic modification [Chichkova 2001]
Subunits in Oryza sativa: monomer (1 * 196000, SDS-PAGE) [Hayakawa 1992]; monomer (1 * 236700) [Ishiyama 2003]
Molecular weight in Oryza sativa: 194000 Da (gel filtration) [Hayakawa 1992]; 196000 Da (1 * 196000, SDS-PAGE) [Hayakawa 1992]; 236700 Da (1 * 236700) [Ishiyama 2003]
Temperature optimum in Oryza sativa: 30 °C (assay at) [Hayakawa 1992]
Cloning in Oryza sativa: full-length cDNA clone and genomic clone for NADH-GOGAT gene [Hayakawa 1999]; locus of structural gene encoding NADH-GOGAT is mapped on chromosome 1, detection of quantitative trait loci associated with the enzyme content in leaves [Obara 2001]
Purification in Oryza sativa: 815fold purification [Hayakawa 1992]
Application in Oryza sativa: possible relationship between NADH-GOGAT, IDH and GDH, IDH is a good candidate to generate the 2-oxoglutarate required for NH4+-induced NADH-GOGAT activity in rice roots, GDH shows no significant differences in its localization between the conditions with or without NH4+ application [Abiko 2005]
Names used in Oryza sativa: NADH-dependent glutamate synthase [Ishiyama 2003]; NADH-GOGAT [Ishiyama 2003, Abiko 2005]; NADH-glutamate synthase [Yamaya 2014]; NADH-GOGAT1 (isoform) [Yamaya 2014]; NADH-GOGAT2 (isoform) [Yamaya 2014]

Protein in Medicago sativa: studied in [Anderson 1989, Vanoni 1999, Vance 1995, Chichkova 2001, Cordoba 2003]
Natural substrates and products in Medicago sativa: L-glutamine + 2-oxoglutarate + NADH; comment, then products: key enzyme in pathway of assimilation of symbiotically fixed N2 into amino acids glutamate + NAD+ [Anderson 1989]; L-glutamine + 2-oxoglutarate + NADH -> glutamate + NAD+ (root nodule ammonia assimilation, enzyme plays a central role in the functioning of effective root nodules) [Vance 1995]; L-glutamine + 2-oxoglutarate + NADH -> glutamate + NAD+ (predominant enzyme in N2-fixing root nodules and roots, whereas in leaves and cotyledons Fd-GOGAT is the major form of GOGAT involved in nitrogen assimilation, NADH-GOGAT may be a rate-limiting step in NH4+ assimilation in root nodules) [Vance 1995]; L-glutamine + 2-oxoglutarate + NADH -> glutamate + NAD+ (plays a critical role in the assimilation of symbiotically fixed nitrogen in nodules and during pollen development) [Chichkova 2001]; enzyme is important for nitrogen assimilation, reduced enzyme ativity impairs N assimilation, overview [Cordoba 2003]
Substrates and products in Medicago sativa: L-glutamine + 2-oxoglutarate + NADH -> L-glutamate + NAD+ [Anderson 1989, Vanoni 1999, Vance 1995, Chichkova 2001]; L-glutamine + 2-oxoglutarate + NADH key enzyme in pathway of assimilation of symbiotically fixed N2 into amino acids; products: glutamate + NAD+ [Anderson 1989]
Cofactors in Medicago sativa: NADH [Anderson 1989, Vanoni 1999, Chichkova 2001, Cordoba 2003]; flavin (iron-sulfur flavoprotein) [Vanoni 1999, Vance 1995]; FMN (coding region important for binding of flavin mononucleotide is located on exon 16) [Vance 1995]; NADH (five conserved residues important for NADH binding are located in exon 20) [Vance 1995]
Metals and ions in Medicago sativa: 3Fe-4S-center (iron-sulfur flavoprotein) [Vanoni 1999]; 3Fe-4S-center (flavoprotein containing an iron-sulfur cluster: 3Fe-4S cluster) [Vance 1995]
Inhibitors (-) in Medicago sativa: azaserine glutamine antagonist, completely inhibited by 10 mM [Anderson 1989]; citrate inhibited by high concentrations, 40 mM [Anderson 1989]; L-glutamate [Anderson 1989]; malate inhibited by high concentrations, 40 mM [Anderson 1989]; not inhibited by 2,2’-dipyridyl or N-ethylmaleimide [Anderson 1989]; NAD+ [Anderson 1989]
Localisation in Medicago sativa: plastid (major portion of enzyme activity resides in the plastidial fraction) [Vance 1995]
Source tissue in Medicago sativa: root nodule high enzyme activity in nodules compared to roots and other organs [Anderson 1989]; little or no enzyme activity and mRNA in leaves, stems, cotyledons and roots [Vance 1995]; root nodule (enzyme activity increases markedly during development of effective root nodules) [Vance 1995, Chichkova 2001]; flower (enzyme activity is detectable in flowers) [Chichkova 2001]; root nodule [Cordoba 2003]
Post-translational modification in Medicago sativa: proteolytic modification (enzyme is synthesized as proprotein with a N-terminal propeptide region) [Vanoni 1999]; proteolytic modification (primary translation product is a 240 kDa protein, that contains a N-terminal 101 amino acid presequence resulting in a processed protein of 229 kDa) [Vance 1995, Chichkova 2001]
Variants in Medicago sativa: construction of 4 transgenic alfalfa lines, i.e. GA89, GA87, GA88, and GA82, tranformed with an antisense enzyme cDNA fragment under control of the soybean leghemoglobin promotor lbc3, mutants show reduced enzyme activity and content in the nodules, altered chlorotic phenotypes, reduced fresh weight, and lower N-content compared to wild-type plants, overview [Cordoba 2003]
Subunits in Medicago sativa: monomer 1 * 200000, SDS-PAGE [Anderson 1989]; monomer [Vance 1995]; protein contains domains that correspond to both the large alpha subunit with 46% identity and the small beta subunit with 38% identity of Escherichia coli NADPH-GOGAT, a 57 amino acid highly charged domain connects the two regions homologous to the prokaryotic subunits [Vance 1995]
Molecular weight in Medicago sativa: 200000 1 * 200000, SDS-PAGE [Anderson 1989]; 235000 gel filtration [Anderson 1989]; 229000 Da (calculated from the cDNA sequence, without N-terminal presequence of 101 amino acids) [Vance 1995]
Stability in Medicago sativa: highly labile enzyme activity [Anderson 1989]
Storage in Medicago sativa: -80°C, 50% glycerol, 100 mM potassium phosphate, 3 mM DTT, stable for up to 1 month [Anderson 1989]
Cloning in Medicago sativa: gene encoding NADH-GltS is cloned, N-terminal three quarters of the gene product is similar to the bacterial alpha subunit from NADPH-GltS [Vanoni 1999]; isolation and characterization of NADH-GOGAT gene with 22 exons and 21 introns, isolation of 7.2 kbp cDNA encoding the complete enzyme [Vance 1995, Chichkova 2001]
Purification in Medicago sativa: 208fold purification [Anderson 1989]
Names used in Medicago sativa: NADH glutamate synthase [Cordoba 2003]; NADH-dependent glutamate synthase [Cordoba 2003]; NADH-GOGAT [Cordoba 2003]
KM (mM) in Medicago sativa: 0.0042 NADH [Anderson 1989]; 0.033 2-oxoglutarate [Anderson 1989]; 0.466 L-glutamine [Anderson 1989]
Specific activity (µmol/min/mg) in Medicago sativa: 13.1 [Anderson 1989]
pH Optimum in Medicago sativa: 7.5 8.5 [Anderson 1989]
pH Range in Medicago sativa: 7 9 below and above activity declines rapidly [Anderson 1989]

References:
[Meister 1985] Meister, A. Glutamate synthase from Escherichia coli, Klebsiella aerogenes, and Saccharomyces cerevisiae (1985), Methods Enzymol., 113, 327-337.
[Boland 1977] Boland, M.J.; Benny, A.G. Enzymes of nitrogen metabolism in legume nodules. Purification and properties of NADH-dependent glutamate synthase from lupin nodules (1977), Eur. J. Biochem., 79, 355-362.
[Hayakawa 1992] Hayakawa, T.; Yamaya, T.; Kamachi, K.; Ojima, K. Purification, characterization, and immunological properties of NADH-dependent glutamate synthase from rice cell cultures (1992), Plant Physiol., 98, 1317-1322.
[Anderson 1989] Anderson, M.P.; Vance, C.P.; Heichel, G.H.; Miller, S.S. Purification and characterization of NADH-glutamate synthase from alfalfa root nodules (1989), Plant Physiol., 90, 351-358.
[Masters 1982] Masters, D.S.; Meister, A. Inhibition by homocysteine sulfonamide of glutamate synthase purified from Saccharomyces cerevisiae (1982), J. Biol. Chem., 257, 8711-8715.
[Boland 1981a] Boland, M.J.; Court, C.B. Glutamate synthase (NADH) from lupin nodules. Specificity of the 2-oxoglutarate site (1981), Biochim. Biophys. Acta, 657, 539-542.
[Boland 1981b] Boland, M.J. NADH-dependent glutamate synthase from lupin nodules. Reactions with oxidised and reduced 3-acetylpyridine-adenine dinucleotide (1981), Eur. J. Biochem., 115, 485-489.
[Roon 1974] Roon, R.J.; Even, H.I.; Larimore, F. Glutamate synthase: Properties of the reduced nicotinamide adenine dinucleotide-dependent enzyme from Saccharomyces cerevisiae (1974), J. Bacteriol., 118, 89-95.
[Boland 1979] Boland, M.J. Kinetic mechanism of NADH-dependent glutamate synthase from lupin nodules (1979), Eur. J. Biochem., 99, 531-539.
[Ishiyama 1998] Ishiyama, K.; Hayakawa, T.; Yamaya, T. Expression of NADH-dependent glutamate synthase protein in the epidermis and exodermis of rice roots in response to the supply of ammonium ions (1998), Planta, 204, 288-294.
[Hayakawa 1999] Hayakawa, T.; Hopkins, L.; Peat, L.J.; Yamaya, T.; Tobin, A.K. Quantitative intercellular localization of NADH-dependent glutamate synthase protein in different types of root cells in rice plants (1999), Plant Physiol., 119, 409-416.
[Obara 2001] Obara, M.; Kajiura, M.; Fukuta, Y.; Yano, M.; Hayashi, M.; Yamaya, T.; Sato, T. Mapping of QTLs associated with cytosolic glutamine synthetase and NADH-glutamate synthase in rice (Oriza sativa L.) (2001), J. Exp. Bot., 52, 1209-1217.
[Vanoni 1999] Vanoni, M.A.; Curti, B. Glutamate synthase: A complex iron-sulfur flavoprotein (1999), Cell. Mol. Life Sci., 55, 617-638.
[Vance 1995] Vance, C.P.; Miller, S.S.; Gregerson, D.L.; Samac, D.A.; Robinson, D.L.; Gantt, J.S. Alfalfa NADH-dependent glutamate synthase: Structure of the gene and importance in symbiotic N2 fixation (1995), Plant J., 8, 345-358.
[Chichkova 2001] Chichkova, S.; Arellano, J.; Vance, C.P.; Hernandez, G. Transgenic tobacco plants that overexpress alfalfa NADH-glutamate synthase have higher carbon and nitrogen content (2001), J. Exp. Bot., 52, 2079-2087.
[Cordoba 2003] Cordoba, E.; Shishkova, S.; Vance, C.P.; Hernandez, G. Antisense inhibition of NADH glutamate synthase impairs carbon/nitrogen assimilation in nodules of alfalfa (Medicago sativa L.) (2003), Plant J., 33, 1037-1049.
[Ishiyama 2003] Ishiyama, K.; Kojima,S.; Takahashi, H.; Hayakawa, T.; Yamaya, T. Cell type distinct accumulations of mRNA and protein for NADH-dependent glutamate synthase in rice roots in response to the supply of NH4+ (2003), Plant Physiol. Biochem., 41, 643-647.
[Abiko 2005] Abiko, T.; Obara, M.; Ushioda, A.; Hayakawa, T.; Hodges, M.; Yamaya, T. Localization of NAD-isocitrate dehydrogenase and glutamate dehydrogenase in rice roots: candidates for providing carbon skeletons to NADH-glutamate synthase (2005), Plant Cell Physiol., 46, 1724-1734.
[Yamaya 2014] Yamaya, T.; Kusano, M. Evidence supporting distinct functions of three cytosolic glutamine synthetases and two NADH-glutamate synthases in rice (2014), J. Exp. Bot., 65, 5519-5525 .